# D-xylono/L-arabinono-1,4-lactonase
KEGG ortholog K24443
Symbol: xacC
EC: 3.1.1.68, 3.1.1.15

[Reactions catalysed]
D-Xylono-1,4-lactone + H2O <=> D-Xylonate (R02428)
L-Arabinono-1,4-lactone + H2O <=> L-Arabinonate (R02526)

[Pathways]
Pentose and glucuronate interconversions (map00040)
Ascorbate and aldarate metabolism (map00053)
Metabolic pathways (map01100)
